Sunitinib-resistant KIT mutants

Organism: Homo sapiens
Source: Reactome R-HSA-9669934

Part of: Drug resistance of KIT mutants

Sunitinib is a class II tyrosine kinase inhibitor that is often used as a second line treatment in KIT-mutated cancers that develop resistance to imatinib (Heinrich et al, 2008; Serrano et al, 2017; reviewed in Roskoski, 2018; Corless et al, 2011).
Evidence (PubMed): 29704617, 28478525, 18955458

Steps:

1. Sunitinib-resistant KIT mutants do not bind sunitinib
Sunitinib is an approved therapeutic for the treatment of KIT mutant cancers. Sunitinib is effective against KIT primary mutations and against secondary mutations in the ATP-binding domain encoded by exon 13 and exon 14, but less effective against activation loop mutations encoded by exon 17 and 18, which show resistance to the drug (Nishida et al, 2009; Serrano et al, 2017; Serrano et al, 2019; Gajiwala et al, 2008; Garner et al, 2014; Roskoski, 2018)
Failed reaction: it does not take place, and no products form. Normal inputs: sunitinib resistant KIT mutants [plasma membrane] + Sutent [cytosol]
Where:
  sunitinib resistant KIT mutants = any of c-KIT {L-aspartic acid 820 mutated}, c-KIT {L-alanine 829 mutated}, c-KIT {L-aspartic acid 816 mutated}
  Sutent = sunitinib [Guide to Pharmacology:5713]
Evidence (PubMed): 30792533, 19164557, 25239608, 29704617, 28478525, 19390946

Members (1): KIT